Organism: Prosthecochloris aestuarii (strain DSM 271 / SK 413)

Regulator: Arginine repressor, gene argR (Paes_1072), UniProt B4S7S0
  Location: Cytoplasm
  Function: Regulates arginine biosynthesis genes.

Sub-pathway: carbamoyl phosphate from bicarbonate
Step 1 of 1: Carbamoyl phosphate synthase small chain, gene carA (Paes_2113), UniProt B4S5S1, EC 6.3.5.5
  hydrogencarbonate + L-glutamine + 2 ATP + H2O = carbamoyl phosphate + L-glutamate + 2 ADP + phosphate + 2 H(+) [RHEA:18633]
  L-glutamine + H2O = L-glutamate + NH4(+) [RHEA:15889]
  Evidence for the pathway: by sequence model

Sub-pathway: L-arginine from L-ornithine and carbamoyl phosphate
Step 2 of 3: Argininosuccinate synthase, gene argG (Paes_1071), UniProt B4S7R9, EC 6.3.4.5
  L-citrulline + L-aspartate + ATP = 2-(N(omega)-L-arginino)succinate + AMP + diphosphate + H(+) [RHEA:10932]
  Location: Cytoplasm
  Evidence for the pathway: by sequence model
Step 3 of 3: Argininosuccinate lyase, gene argH (Paes_1047), UniProt B4S7P9, EC 4.3.2.1
  2-(N(omega)-L-arginino)succinate = fumarate + L-arginine [RHEA:24020]
  Location: Cytoplasm
  Evidence for the pathway: by sequence model

Pathway: L-arginine biosynthesis (amino-acid biosynthesis) in Prosthecochloris aestuarii (strain DSM 271 / SK 413).
